Relations of Homo sapiens SNORA2A in Comparative Toxicogenomics Database, through Pathway Commons

SNORA2A is affected by (-)-epigallocatechin 3-gallate [PMID 22079256]; Arsenic [PMID 25304211]; bisphenol A [PMID 30903817]; doxorubicin [PMID 29803840]; potassium chromate [PMID 22079256]; propanal [PMID 26079696]; sulforaphane [PMID 26833863]; versicolorin A [PMID 32106047].